An enzyme

[Reaction]
  indole-3-carbonyl nitrile + [reduced NADPH---hemoprotein reductase] + O2 = 4-hydroxyindole-3-carbonyl nitrile + [oxidized NADPH---hemoprotein reductase] + H2O

[Reactions in KEGG]
  Xanthotoxin + [Reduced NADPH---hemoprotein reductase] + Oxygen <=> 5-Hydroxyxanthotoxin + [Oxidized NADPH---hemoprotein reductase] + H2O (R12858)
  Indole-3-carbonyl nitrile + [Reduced NADPH---hemoprotein reductase] + Oxygen <=> 4-Hydroxyindole-3-carbonyl nitrile + [Oxidized NADPH---hemoprotein reductase] + H2O (R12232)

[Substrates]
  indole-3-carbonyl nitrile; [reduced NADPH---hemoprotein reductase]; O2

[Products]
  4-hydroxyindole-3-carbonyl nitrile; [oxidized NADPH---hemoprotein reductase]; H2O

[Pathways]
  Biosynthesis of various plant secondary metabolites (map00999)
  Biosynthesis of secondary metabolites (map01110)

The enzyme described above: indole-3-carbonyl nitrile 4-hydroxylase
EC 1.14.14.165
Class: Oxidoreductases > Acting on paired donors, with incorporation or reduction of molecular oxygen > With reduced flavin or flavoprotein as one donor, and incorporation of one atom of oxygen into the other donor
Systematic name: indole-3-carbonyl nitrile,[reduced NADPH---hemoprotein reductase]:oxygen oxidoreductase (4-hydroxylating)
Also called: CYP82C2

[Comment]
  A cytochrome P-450 (heme-thiolate) protein characterized from the plant Arabidopsis thaliana. Involved in biosynthesis of small cyanogenic compounds that take part in pathogen defense. The enzyme also catalyses the 5-hydroxylation of xanthotoxin [1].

[Orthologs]
  indole-3-carbonyl nitrile 4-hydroxylase (CYP82C2, K23137): Arabidopsis CYP82C2

[History]
  EC 1.14.14.165 created 2018

[References]
  Kruse T et al. In planta biocatalysis screen of P450s identifies 8-methoxypsoralen as a substrate for the CYP82C subfamily, yielding original chemical structures. Chem Biol 15:149-56 (2008) PMID:18291319
  Rajniak J et al. A new cyanogenic metabolite in Arabidopsis required for inducible pathogen defence. Nature 525:376-9 (2015) PMID:26352477
